A KEGG ortholog group

## Pathways
  Two-component system (map02020)

## Functional classification
  KEGG Orthology (KO) > Brite Hierarchies > Protein families: metabolism > Protein kinases
  KEGG Orthology (KO) > Brite Hierarchies > Protein families: signaling and cellular processes > Two-component system
  Enzymes > 2. Transferases > 2.7  Transferring phosphorus-containing groups > 2.7.13  Protein-histidine kinases > 2.7.13.3  histidine kinase
  Protein kinases > Histidine kinases > NtrC family
  Two-component system > NtrC family > DctB-DctD (C4-dicarboxylate transport)

This ortholog is two-component system, NtrC family, C4-dicarboxylate transport sensor histidine kinase DctB.
KEGG ortholog K10125
Symbol: dctB
EC: 2.7.13.3

## Genes in model organisms
  Pseudomonas aeruginosa PAO1: PA5165, mifS

## Cross-references
  COG: COG4191
  GO: 0000155

## References
  Janausch IG et al. C4-dicarboxylate carriers and sensors in bacteria. Biochim Biophys Acta 1553:39-56 (2002) doi:10.1016/S0005-2728(01)00233-X
  Zhou YF et al. C4-dicarboxylates sensing mechanism revealed by the crystal structures of DctB sensor domain. J Mol Biol 383:49-61 (2008) doi:10.1016/j.jmb.2008.08.010
